Calvarial bone development and suture closure
Regulation of Proliferation, Differentiation and Functions of Osteoblasts by Runx2. Toshihisa Komori. Int J Mol Sci. 2019 Apr;20(7):1694. PMC6480215, F2

Calvarial bone development and suture closure. Suture mesenchymal cells weakly express Runx2, and its expression is upregulated in preosteoblasts and reaches the maximum level in immature osteoblasts. Runx2 induces Sp7 expression at the preosteoblast stage. Col1a1 expression is weak in suture mesenchymal cells, slightly upregulated in preosteoblasts, and markedly upregulated in immature osteoblasts, which also express Spp1 and Ibsp. Runx2 increases the proliferation of suture mesenchymal cells and induces their commitment into osteoblast lineage cells through the induction of Fgf (Fgfr2 and Fgfr3), hedgehog (Ihh, Gli1, and Ptch1), Wnt (Tcf7, Wnt10b, and Wnt1), and Pthlh (Pthr1) signaling pathway genes, and Dlx5. Fgf signaling plays a role in proliferation, whereas the other genes function in both proliferation and commitment. There is reciprocal regulation between Runx2, and these signaling pathways and Dlx5. In the processes of commitment into osteoblast lineage cells, Runx2 also induces Tnc and Ncam1, which likely play roles in the condensation of suture mesenchymal cells, and these condensed mesenchymal cells then become preosteoblasts. The preosteoblasts become immature osteoblasts in the sagittal (SAG) suture, but not in the posterior frontal (PF) suture, where they become chondrocytes due, at least in part, to the reduction of Wnt signaling.

Possible Homo sapiens genes, matched automatically to the figure's text: SPP1, IBSP, COL1A1, RUNX2, TNC, NCAM1, FGFR3, FGFR2, GLI1, PTCH1, IHH, WNT1, WNT10B, PTHLH, DLX5
Possible Mus musculus genes, matched automatically to the figure's text: Spp1, Ibsp, Col1a1, Runx2, Tnc, Ncam1, Fgfr3, Fgfr2, Gli1, Ptch1, Ihh, Wnt1, Wnt10b, Pthlh, Dlx5
